Pathway: L-histidine biosynthesis
Organism: Shigella sonnei (strain Ss046)

Class: Amino-acid biosynthesis

Sub-pathway: L-histidine from 5-phospho-alpha-D-ribose 1-diphosphate
Step 1 of 9: ATP phosphoribosyltransferase, gene hisG (SSON_2090), UniProt Q3Z0G6, EC 2.4.2.17
  1-(5-phospho-beta-D-ribosyl)-ATP + diphosphate = 5-phospho-alpha-D-ribose 1-diphosphate + ATP [RHEA:18473]
  Cofactors: Mg(2+)
  Regulation: Feedback inhibited by histidine.
  Location: Cytoplasm
  Evidence for the pathway: by sequence model
Step 2 of 9: Histidine biosynthesis bifunctional protein HisIE, gene hisI (SSON_2097), UniProt Q3Z0F9, EC 3.5.4.19, 3.6.1.31
  1-(5-phospho-beta-D-ribosyl)-ATP + H2O = 1-(5-phospho-beta-D-ribosyl)-5'-AMP + diphosphate + H(+) [RHEA:22828]
  1-(5-phospho-beta-D-ribosyl)-5'-AMP + H2O = 1-(5-phospho-beta-D-ribosyl)-5-[(5-phospho-beta-D-ribosylamino)methylideneamino]imidazole-4-carboxamide [RHEA:20049]
  Location: Cytoplasm
  Evidence for the pathway: by similarity
Step 3 of 9: Histidine biosynthesis bifunctional protein HisIE, gene hisI (SSON_2097), UniProt Q3Z0F9, EC 3.5.4.19, 3.6.1.31
  1-(5-phospho-beta-D-ribosyl)-ATP + H2O = 1-(5-phospho-beta-D-ribosyl)-5'-AMP + diphosphate + H(+) [RHEA:22828]
  1-(5-phospho-beta-D-ribosyl)-5'-AMP + H2O = 1-(5-phospho-beta-D-ribosyl)-5-[(5-phospho-beta-D-ribosylamino)methylideneamino]imidazole-4-carboxamide [RHEA:20049]
  Location: Cytoplasm
  Evidence for the pathway: by similarity
Step 4 of 9: 1-(5-phosphoribosyl)-5-[(5-phosphoribosylamino)methylideneamino] imidazole-4-carboxamide isomerase, gene hisA (SSON_2095), UniProt Q3Z0G1, EC 5.3.1.16
  1-(5-phospho-beta-D-ribosyl)-5-[(5-phospho-beta-D-ribosylamino)methylideneamino]imidazole-4-carboxamide = 5-[(5-phospho-1-deoxy-D-ribulos-1-ylimino)methylamino]-1-(5-phospho-beta-D-ribosyl)imidazole-4-carboxamide [RHEA:15469]
  Location: Cytoplasm
  Evidence for the pathway: by sequence model
Step 5 of 9: Imidazole glycerol phosphate synthase subunit HisF, gene hisF (SSON_2096), UniProt Q3Z0G0, EC 4.3.2.10
  5-[(5-phospho-1-deoxy-D-ribulos-1-ylimino)methylamino]-1-(5-phospho-beta-D-ribosyl)imidazole-4-carboxamide + L-glutamine = D-erythro-1-(imidazol-4-yl)glycerol 3-phosphate + 5-amino-1-(5-phospho-beta-D-ribosyl)imidazole-4-carboxamide + L-glutamate + H(+) [RHEA:24793]
  Location: Cytoplasm
  Evidence for the pathway: by sequence model
Step 5 of 9: Imidazole glycerol phosphate synthase subunit HisH, gene hisH (SSON_2094), UniProt Q3Z0G2, EC 4.3.2.10, 3.5.1.2
  5-[(5-phospho-1-deoxy-D-ribulos-1-ylimino)methylamino]-1-(5-phospho-beta-D-ribosyl)imidazole-4-carboxamide + L-glutamine = D-erythro-1-(imidazol-4-yl)glycerol 3-phosphate + 5-amino-1-(5-phospho-beta-D-ribosyl)imidazole-4-carboxamide + L-glutamate + H(+) [RHEA:24793]
  L-glutamine + H2O = L-glutamate + NH4(+) [RHEA:15889]
  Location: Cytoplasm
  Function: IGPS catalyzes the conversion of PRFAR and glutamine to IGP, AICAR and glutamate. The HisH subunit catalyzes the hydrolysis of glutamine to glutamate and ammonia as part of the synthesis of IGP and AICAR. The resulting ammonia molecule is channeled to the active site of HisF.
  Evidence for the pathway: by sequence model
Step 7 of 9: Histidinol-phosphate aminotransferase, gene hisC (SSON_2092), UniProt Q3Z0G4, EC 2.6.1.9
  L-histidinol phosphate + 2-oxoglutarate = 3-(imidazol-4-yl)-2-oxopropyl phosphate + L-glutamate [RHEA:23744]
  Cofactors: pyridoxal 5'-phosphate
  Evidence for the pathway: by sequence model
Step 9 of 9: Histidinol dehydrogenase, gene hisD (SSON_2091), UniProt Q3Z0G5, EC 1.1.1.23
  L-histidinol + 2 NAD(+) + H2O = L-histidine + 2 NADH + 3 H(+) [RHEA:20641]
  Cofactors: Zn(2+)
  Evidence for the pathway: by sequence model
